MNXR158211: Metabolism (Formation/Degradation) of HisLysThr

Reaction: L-histidine (MNXM1107769) + L-lysine (MNXM1364268) + L-threonine (MNXM142) = Histidyl-Lysyl-Threonine (MNXM744746) + 2 H2O (WATER)
Mass and charge balanced.
Compounds:
- L-histidine (MNXM1107769; chebi:57595), C6H9N3O2, charge 0, SMILES [NH3+][C@@H](CC1=CNC=N1)C(=O)[O-]
- L-lysine (MNXM1364268; chebi:32551), C6H15N2O2, charge 1, SMILES [NH3+]CCCC[C@H]([NH3+])C(=O)[O-]
- L-threonine (MNXM142; chebi:57926), C4H9NO3, charge 0, SMILES C[C@@H](O)[C@H]([NH3+])C(=O)[O-]
- Histidyl-Lysyl-Threonine (MNXM744746; biggM:hislysthr), C16H29N6O5, charge 1, SMILES C[C@@H](O)[C@@H](NC(=O)[C@H](CCCC[NH3+])NC(=O)[C@H](N)CC1=CNC=N1)C(=O)O
- H2O (WATER; mnx:WATER), H2O, charge 0, SMILES [H]O[H]

The same reaction in each source database:
- BiGG HISLYSTHRr (Metabolism (Formation/Degradation) of HisLysThr): L-Histidine + L-Lysine + L-Threonine = 2 H2O H2O + Histidyl-Lysyl-Threonine
- VMH HISLYSTHRr: 2 Water + Histidyl-Lysyl-Threonine => L-threonine + L-lysine + L-histidine
